# fhlA regulon

Organism: Escherichia coli str. K-12 substr. MG1655
Source: Abasy Atlas

Activated targets (30):
- hyfJ (b2490), hydrogenase 4 component J, putative protein processing element: strong evidence
- hyfI (b2489), hydrogenase 4, small subunit: strong evidence
- hyfH (b2488), hydrogenase 4, component H: strong evidence
- hyfC (b2483), hydrogenase 4, component C: strong evidence
- hyfB (b2482), hydrogenase 4, component B: strong evidence
- hyfA (b2481), hydrogenase 4, component A: strong evidence
- hyfG (b2487), hydrogenase 4, large subunit: strong evidence
- hyfF (b2486), hydrogenase 4, component F: strong evidence
- hyfE (b2485), hydrogenase 4, component E: strong evidence
- hyfD (b2484), hydrogenase 4, component D: strong evidence
- hyfR (b2491), HyfR DNA-binding transcriptional activator: strong evidence
- hydN (b2713), putative electron transport protein HydN: strong evidence
- fhlA (b2731), FhlA transcriptional activator: strong evidence
- hypE (b2730), hydrogenase maturation protein, carbamoyl dehydratase: strong evidence
- hypD (b2729), HypD, scaffold protein for assembly of the Fe-(CN)2CO cofactor: strong evidence
- focB (b2492), FocB formate FNT transporter: strong evidence
- hypF (b2712), hydrogenase maturation protein, carbamoyltransferase: strong evidence
- hypA (b2726), accessory protein for nickel incorporation into hydrogenase 3: strong evidence
- hypC (b2728), HypC, protein involved in hydrogenase 3 maturation: strong evidence
- hypB (b2727), accessory protein for nickel incorporation into hydrogenase isoenzymes: strong evidence
- hycD (b2722), hydrogenase 3, membrane subunit: strong evidence
- hycE (b2721), hydrogenase 3, large subunit: strong evidence
- hycF (b2720), formate hydrogenlyase complex iron-sulfur protein: strong evidence
- hycG (b2719), hydrogenase 3 and formate hydrogenlyase complex, HycG subunit: strong evidence
- hycA (b2725), regulator of the transcriptional regulator FhlA: strong evidence
- hycB (b2724), hydrogenase 3, Fe-S subunit: strong evidence
- hycC (b2723), hydrogenase 3, membrane subunit: strong evidence
- hycH (b2718), protein required for maturation of hydrogenase 3: strong evidence
- hycI (b2717), hydrogenase 3 maturation protease: strong evidence
- fdhF (b4079), formate dehydrogenase H: strong evidence

Regulator gene: b2731, DNA-binding transcriptional activator FhlA
